Regulator: LAMC1
Type: protein
Organism: Homo sapiens
Identifier: P11047
Protein name: Laminin subunit gamma-1

Targets:
1. LAMC1 is a component of Laminin-1 (complex). PMID 7496033
2. LAMC1 is a component of Laminin-10 (complex). PMID 11821406
3. LAMC1 is a component of Laminin-8 (complex). PMID 10809728
4. LAMC1 is a component of Laminin-9 (complex). PMID 10809728